Left side:
- UDP-2,3-diacyl-alpha-D-glucosamine [UDP-2,3-diacyl-α-D-glucosamine(2−)]: CHEBI:137179; formula C17H21N3O18P2R2, charge -2; SMILES *C(=O)N[C@H]1[C@@H](OP(=O)([O-])OP(=O)([O-])OC[C@H]2O[C@@H](n3ccc(=O)[nH]c3=O)[C@H](O)[C@@H]2O)O[C@H](CO)[C@@H](O)[C@@H]1OC(*)=O
- H2O [water]: CHEBI:15377; formula H2O, charge 0; SMILES O
Right side:
- 2,3-diacyl-alpha-D-glucosaminyl 1-phosphate [2,3-diacyl-α-D-glucosaminyl 1-phosphate]: CHEBI:137180; formula C8H10NO10PR2, charge -2; SMILES *C(=O)N[C@H]1[C@@H](OP(=O)([O-])[O-])O[C@H](CO)[C@@H](O)[C@@H]1OC(*)=O
- UMP [uridine 5'-monophosphate(2−)]: CHEBI:57865; formula C9H11N2O9P, charge -2; SMILES O=c1ccn([C@@H]2O[C@H](COP(=O)([O-])[O-])[C@@H](O)[C@H]2O)c(=O)[nH]1
- 2 x H(+) [hydron]: CHEBI:15378; formula H, charge 1; SMILES [H+]
Reaction SMILES (left to right): *C(=O)N[C@H]1[C@@H](OP(=O)([O-])OP(=O)([O-])OC[C@H]2O[C@@H](N3C=CC(=O)NC3=O)[C@H](O)[C@@H]2O)O[C@H](CO)[C@@H](O)[C@@H]1OC(*)=O.[H]O[H]>>*C(=O)N[C@H]1[C@@H](OP(=O)([O-])[O-])O[C@H](CO)[C@@H](O)[C@@H]1OC(*)=O.O=C1C=CN([C@@H]2O[C@H](COP(=O)([O-])[O-])[C@@H](O)[C@H]2O)C(=O)N1.[H+].[H+]
Status: approved, chemically balanced.

Enzymes curated in Swiss-Prot (3 proteins, 3 organisms):
- Chlamydia trachomatis serovar D (strain ATCC VR-885 / DSM 19411 / UW-3/Cx): lpxG, UDP-2,3-diacylglucosamine pyrophosphatase LpxG (O84467; experimental; PMID:27006461)
- Chlamydia muridarum (strain MoPn / Nigg): lpxG, UDP-2,3-diacylglucosamine pyrophosphatase LpxG (Q9PJT2; by similarity)
- Chlamydia pneumoniae (Chlamydophila pneumoniae): lpxG, UDP-2,3-diacylglucosamine pyrophosphatase LpxG (Q9Z7X6; by similarity)

Literature: PMID:27006461

These participants make up RHEA:53328: UDP-2,3-diacyl-alpha-D-glucosamine + H2O = 2,3-diacyl-alpha-D-glucosaminyl 1-phosphate + UMP + 2 H(+)
General form of 1 reaction(s):
- a UDP-2-N,3-O-bis[(3R)-3-hydroxyacyl]-alpha-D-glucosamine + H2O = a lipid X + UMP + 2 H(+) (RHEA:67824)
